WP3633 (SBML model, repository egonw/xenobiotic-metabolism)

Publication: PMID 6687705

Metabolism pathway of two compounds commonly found in human samples: caffeine and theobromine.
[-:-] This database type is not implemented yet: XMetDB; resource: XMETDB64


Species
- Xanthine: symbol species_0; initial 0; HMDB HMDB0000292
- 3,7-dimethyluric acid: symbol species_1; initial 0; HMDB HMDB0001982
- XDH: symbol species_2; initial 0; Ensembl ENSG00000158125
- 7-methyluric acid: symbol species_3; initial 0; HMDB HMDB0011107
- 1-methylxanthine: symbol species_4; initial 0; HMDB HMDB0010738
- Purine metabolism: symbol species_5; initial 0
- 1,7-dimethyluric acid: symbol species_6; initial 0; HMDB HMDB0011103
- CYP1A2: symbol species_7; initial 0; Ensembl ENSG00000140505
- theobromine: symbol species_8; initial 0; HMDB HMDB0002825
- caffeine: symbol species_9; initial 0; HMDB HMDB0001847
- 7-methylxanthine: symbol species_10; initial 0; HMDB HMDB0001991
- 1-methyluric acid: symbol species_11; initial 0; HMDB HMDB0003099
- paraxanthine: symbol species_12; initial 0; HMDB HMDB0001860
- AFMU: symbol species_13; initial 0; CHEBI:32643
- NAT2: symbol species_14; initial 0; Ensembl ENSG00000156006
- CYP2A6: symbol species_15; initial 0; Ensembl ENSG00000255974

Reactions
1. id3cc169 (biochemical reaction): caffeine => paraxanthine
   catalyst: CYP1A2
2. id9dcf2d96 (biochemical reaction): theobromine => caffeine
3. id7ff5adbb (biochemical reaction): paraxanthine => 1-methylxanthine
   catalyst: CYP1A2
4. id74667b56 (biochemical reaction): paraxanthine => AFMU
   catalyst: NAT2
5. ida64907bf (biochemical reaction): paraxanthine => 1,7-dimethyluric acid
   catalysts: CYP2A6, CYP1A2
6. id9b289506 (biochemical reaction): 1,7-dimethyluric acid => 7-methyluric acid
   catalyst: XDH
7. id383afe98 (biochemical reaction): caffeine => theobromine
8. id43b59a11 (biochemical reaction): theobromine => 3,7-dimethyluric acid
   catalyst: XDH
9. id69aaf63b (biochemical reaction): 1-methylxanthine => Xanthine
10. id57e0be1e (biochemical reaction): Xanthine => Purine metabolism
11. ida68ac1c3 (biochemical reaction): paraxanthine => 7-methylxanthine
12. id945d0035 (biochemical reaction): 7-methylxanthine => Xanthine
13. idfb3b7951 (biochemical reaction): 1-methylxanthine => 1-methyluric acid
   catalyst: XDH